OptFlux repository model AraGEM: Alanine and aspartate metabolism
Organism: Arabidopsis thaliana
20 reactions and 34 genes.

1. pyruvate dehydrogenase E1 component alpha subunit, mitochondrial, putative (R00209_m), EC 1.2.4.1, 1.8.1.4, 2.3.1.12
   Pyruvate_m + CoA_m + NAD+ → Acetyl-CoA + CO2_m + NADH  (mitochondrion)
   Genes: PDH-E1 ALPHA [AT1G01090] or IAR4 [AT1G24180] or PDH-E1 BETA [AT1G30120] or EMB3003 [AT1G34430] or mtLPD1 [AT1G48030] or AT1G54220 or E1 ALPHA [AT1G59900] or AT2G34590 or AT3G13930 or LPD1 [AT3G16950] or mtLPD2 [AT3G17240] or LTA3 [AT3G52200] or AT4G16155 or MAB1 [AT5G50850]

2. alanine aminotransferase, putative (R00258_c), EC 2.6.1.2
   L-Alanine_c + 2-Oxoglutarate_c ⇌ Pyruvate_c + L-Glutamate_c  (cytosol)
   Genes: AOAT2 [AT1G70580]

3. aspartate aminotransferase, cytoplasmic isozyme 2 / transaminase A (ASP4) (R00355_c), EC 2.6.1.1
   L-Aspartate_c + 2-Oxoglutarate_c ⇌ Oxaloacetate_c + L-Glutamate_c  (cytosol)
   Genes: ASP4 [AT1G62800] or ASP1 [AT2G30970] or ASP5 [AT4G31990] or ASP3 [AT5G11520] or ASP2 [AT5G19550]

4. alanine--glyoxylate aminotransferase, putative / beta-alanine-pyruvate aminotransferase, putative / AGT, putative (R00369_c), EC 2.6.1.44
   L-Alanine_c + Glyoxylate ⇌ Pyruvate_c + Glycine_c  (cytosol)
   Genes: AGT2 [AT4G39660]

5. alanine aminotransferase, putative (R00258_p), EC 2.6.1.2
   L-Alanine + 2-Oxoglutarate_p ⇌ Pyruvate_p + L-Glutamate_p  (plastid)
   Genes: AOAT2 [AT1G70580]

6. aspartate aminotransferase, chloroplast (transaminase A/Asp3) (R00355_p), EC 2.6.1.1
   L-Aspartate + 2-Oxoglutarate_p ⇌ Oxaloacetate_p + L-Glutamate_p  (plastid)
   Genes: ASP4 [AT1G62800] or ASP1 [AT2G30970] or ASP5 [AT4G31990] or ASP3 [AT5G11520] or ASP2 [AT5G19550]

7. pyruvate dehydrogenase E1 component alpha subunit, chloroplast (R00209_p), EC 1.8.1.4, 2.3.1.12
   Pyruvate_p + CoA + NAD+ → Acetyl-CoA + CO2_p + NADH  (plastid)
   Genes: EMB3003 [AT1G34430] or mtLPD1 [AT1G48030] or AT1G54220 or AT3G13930 or LPD1 [AT3G16950] or mtLPD2 [AT3G17240] or LTA3 [AT3G52200] or AT4G16155

8. aspartate aminotransferase, mitochondrial / transaminase A (ASP1) (R00355_m), EC 2.6.1.1
   L-Aspartate_m + 2-Oxoglutarate_m ⇌ Oxaloacetate_m + L-Glutamate_m  (mitochondrion)
   Genes: ASP4 [AT1G62800] or ASP1 [AT2G30970] or ASP5 [AT4G31990] or ASP3 [AT5G11520] or ASP2 [AT5G19550]

9. aminoacyl-tRNA synthetase family protein (R03038_c), EC 6.1.1.7
   ATP_c + L-Alanine_c + tRNA(Ala)_c ⇌ AMP_c + Pyrophosphate_c + L-Alanyl-tRNA_c  (cytosol)
   Genes: ALATS [AT1G50200]

10. adenylosuccinate lyase, putative / adenylosuccinase, putative (R01083_c), EC 4.3.2.2
   N6-(1,2-Dicarboxyethyl)-AMP ⇌ Fumarate + AMP_c  (cytosol)
   Genes: AT1G36280 or AT4G18440

11. arginosuccinate synthase family (R01954_c), EC 6.3.4.5
   ATP_c + L-Citrulline_c + L-Aspartate_c ⇌ AMP_c + Pyrophosphate_c + N-(L-Arginino)succinate  (cytosol)
   Genes: AT4G24830

12. argininosuccinate lyase (AtArgH) (R01086_c), EC 4.3.2.1
   N-(L-Arginino)succinate ⇌ Fumarate + L-Arginine  (cytosol)
   Genes: AT5G10920

13. asparaginase (R00485_c), EC 3.5.1.38
   L-Asparagine + H2O_c → L-Aspartate_c + NH3_c  (cytosol)

14. glutamate decarboxylase 2 (GAD 2) (R00489_c), EC 4.1.1.11
   L-Aspartate_c → beta-Alanine + CO2_c  (cytosol)

15. asparagine synthetase 1 [glutamine-hydrolyzing] / glutamine-dependent asparagine synthetase 1 (ASN1) (R00578_c), EC 6.3.5.4
   ATP_c + L-Aspartate_c + L-Glutamine_c + H2O_c → AMP_c + Pyrophosphate_c + L-Asparagine + L-Glutamate_c  (cytosol)
   Genes: ASN1 [AT3G47340] or ASN3 [AT5G10240] or ASN2 [AT5G65010]

16. asparaginyl-tRNA synthetase, cytoplasmic, putative / asparagine-tRNA ligase, putative (R03648_c), EC 6.1.1.22
   ATP_c + L-Asparagine + tRNA(Asn)_c → AMP_c + Pyrophosphate_c + L-Asparaginyl-tRNA(Asn)_c  (cytosol)
   Genes: SYNC3 [AT1G70980] or NS2 [AT3G07420] or NS1 [AT4G17300] or SYNC1 [AT5G56680]

17. adenylosuccinate synthetase (ADSS) (R01135_c), EC 6.3.4.4
   GTP_c + IMP + L-Aspartate_c ⇌ GDP + Orthophosphate_c + N6-(1,2-Dicarboxyethyl)-AMP  (cytosol)

18. aspartate carabmoyltransferase, chloroplast / aspartate transcarbamylase / ATCase (PYRB) (R01397_c), EC 2.1.3.2
   Carbamoyl phosphate + L-Aspartate_c → Orthophosphate_c + N-Carbamoyl-L-aspartate  (cytosol)
   Genes: PYRB [AT3G20330]

19. aspartyl-tRNA synthetase, putative / aspartate--tRNA ligase, putative (R03647_c), EC 6.1.1.23
   ATP_c + L-Aspartate_c + tRNA(Asn)_c → AMP_c + Pyrophosphate_c + L-Aspartyl-tRNA(Asn)_c  (cytosol)

20. aspartyl-tRNA synthetase, putative / aspartate--tRNA ligase, putative (R05577_c), EC 6.1.1.23
   tRNA(Asp) + L-Aspartate_c + ATP_c → L-Aspartyl-tRNA(Asp) + Pyrophosphate_c + AMP_c  (cytosol)

Genes: EMB3003, mtLPD1, AT1G54220, AT3G13930, LPD1, mtLPD2, LTA3, AT4G16155, PDH-E1 ALPHA, IAR4, PDH-E1 BETA, E1 ALPHA, AT2G34590, MAB1, AOAT2, ASP4, ASP1, ASP5, ASP3, ASP2, AGT2, ASN1, ASN3, ASN2, AT1G36280, AT4G18440, AT5G10920, PYRB, AT4G24830, ALATS, SYNC3, NS2, NS1, SYNC1